# FAD6, omega-6 fatty acid desaturase (Arabidopsis thaliana)

Lipid-related gene in the LIPID MAPS Proteome Database (LMP010709). Gene ID 829220. UniProt P46312.

Synonyms: CHLOROPLAST PRECURSOR; F6I18.140; F6I18_140; FAD6; FADC; fatty acid desaturase 6; FATTY ACID DESATURASE C; OMEGA-6 FATTY ACID DESATURASE; SFD4; STEAROYL DESATURASE DEFICIENCY 4
Alternate names: omega-6 fatty acid desaturase
EC Number: 1.14.19.-
Summary: Chloroplastic enzyme responsible for the synthesis of 16:2 and 18:2 fatty acids from galactolipids, sulpholipids and phosphatidylglycerol. Uses ferredoxin as electron donor. Gene mutation resulted in reduced level of unsaturated fatty acids leading to susceptibility to photoinhibition.
Function: Chloroplast omega-6 fatty acid desaturase introduces the second double bond in the biosynthesis of 16:3 and 18:3 fatty acids, important constituents of plant membranes. It is thought to use ferredoxin as an electron donor and to act on fatty acids esterified to galactolipids, sulfolipids and phosphatidylglycerol.
Pathway: Lipid metabolism; polyunsaturated fatty acid biosynthesis.
Similarity: Belongs to the fatty acid desaturase family. {ECO:0000305}.
Subcellular Location: Plastid, chloroplast inner membrane {ECO:0000269 PubMed:12766230}; Multi-pass membrane protein {ECO:0000269 PubMed:12766230}.
KEGG pathways: Biosynthesis of unsaturated fatty acids; Fatty acid metabolism
BioCyc pathways: glycolipid desaturation; phospholipid desaturation
GO function: oxidoreductase activity (IEA)
GO process: fatty acid biosynthetic process (TAS); photoinhibition (IMP); unsaturated fatty acid biosynthetic process (IEA)
GO component: chloroplast (IDA); chloroplast envelope (IDA); integral component of membrane (IEA); plastid inner membrane (IEA)
Domains: Fatty acid desaturase, type 1